Reaction: a reduced ferredoxin [iron-sulfur] cluster + NADP(+) = an oxidized ferredoxin [iron-sulfur] cluster + NADPH
Not balanced or not checked.

The same reaction in each source database:
- BiGG: Nicotinamide adenine dinucleotide phosphate - reduced + Oxidized ferredoxin = H+ + Nicotinamide adenine dinucleotide phosphate + Reduced ferredoxin
- BiGG: H+ + Nicotinamide adenine dinucleotide phosphate - reduced + Oxidized ferredoxin = Nicotinamide adenine dinucleotide phosphate + Reduced ferredoxin
- ModelSEED: NADP + H+ + Reducedferredoxin = NADPH + Oxidizedferredoxin

Names: R01195; Ferredoxin:NADP+ oxidoreductase; FRDOr; R_R01195_p; ferredoxin--NADP(+) reductase
EC numbers: 1.18.1.2 (ferredoxin--NADP(+) reductase)
Source identifiers: BiGG FNRR2, BiGG FPRA, BiGG FRDO, ModelSEED rxn05937, ModelSEED rxn31332
MetaNetX MNXR99642
